A drug

[Properties]
* Formula: C13H16N2O8S. H2O
* Exact mass: 378.0733
* Mol weight: 378.36

[Efficacy]
* Antibacterial, Cell wall biosynthesis inhibitor

[Targets]
* penicillin binding protein

[Pathways of the targets]
* Peptidoglycan biosynthesis (ko00550)

[Interactions]
* Drug interaction

[Class]
* Antibacterial
* DG01710  beta-Lactam antibiotic
* DG01713  Penicillin skeleton group
* DG01458  Carbapenem

The drug described above: Ritipenem acoxil hydrate (JAN)
KEGG drug D09849

[Classification]
* Drug groups > Antibacterial > DG01710  beta-Lactam antibiotic > DG01713  Penicillin skeleton group > DG01458  Carbapenem
* Antimicrobials > Antibacterials > Cell wall biosynthesis inhibitor, beta-lactam > Carbapenem
* Antimicrobials abbreviations > Antibacterials > Cell wall biosynthesis inhibitor, beta-lactam > Carbapenem

[Comment]
* beta-Lactam, carbapenem
* Same as: C14295

[Cross-references]
* PubChem: 124490588
* LigandBox: D09849
